GDP-4-dehydro-6-deoxy-alpha-D-mannose 3-dehydratase
EC 4.2.1.168
Class: Lyases > Carbon-oxygen lyases > Hydro-lyases
Systematic name: GDP-4-dehydro-alpha-D-rhamnose 3-hydro-lyase
Also called: colD (gene name)

## Reaction
* GDP-4-dehydro-alpha-D-rhamnose + L-glutamate = GDP-4-dehydro-3,6-dideoxy-alpha-D-mannose + 2-oxoglutarate + NH3 (overall reaction)
* (1a) GDP-4-dehydro-alpha-D-rhamnose + L-glutamate = 2-GDP-[(2S,3S,6R)-5-amino-6-methyl-3,6-dihydro-2H-pyran-3-ol] + 2-oxoglutarate + H2O
* (1b) 2-GDP-[(2S,3S,6R)-5-amino-6-methyl-3,6-dihydro-2H-pyran-3-ol] = 2-GDP-[(2S,3S,6R)-5-imino-6-methyloxan-3-ol] (spontaneous)
* (1c) GDP-2-[(2S,3S,6R)-5-imino-6-methyloxan-3-ol] + H2O = GDP-4-dehydro-3,6-dideoxy-alpha-D-mannose + NH3 (spontaneous)

## Reactions in KEGG
* GDP-4-dehydro-6-deoxy-D-mannose + L-Glutamate <=> GDP-4-dehydro-3,6-dideoxy-alpha-D-mannose + 2-Oxoglutarate + Ammonia (R11409)

## Substrates
* GDP-4-dehydro-alpha-D-rhamnose; L-glutamate; 2-GDP-[(2S,3S,6R)-5-amino-6-methyl-3,6-dihydro-2H-pyran-3-ol]; GDP-2-[(2S,3S,6R)-5-imino-6-methyloxan-3-ol]; H2O

## Products
* GDP-4-dehydro-3,6-dideoxy-alpha-D-mannose; 2-oxoglutarate; NH3; 2-GDP-[(2S,3S,6R)-5-amino-6-methyl-3,6-dihydro-2H-pyran-3-ol]; H2O; 2-GDP-[(2S,3S,6R)-5-imino-6-methyloxan-3-ol] (spontaneous)

## Pathways
* O-Antigen nucleotide sugar biosynthesis (map00541)
* Metabolic pathways (map01100)

## Comment
* This enzyme, involved in beta-L-colitose biosynthesis, is a unique vitamin-B6-dependent enzyme. In the first step of catalysis, the bound pyridoxal phosphate (PLP) cafactor is transaminated to the pyridoxamine 5'-phosphate (PMP) form of vitamin B6, using L-glutamate as the amino group donor. The PMP cofactor then forms a Schiff base with the sugar substrate and the resulting adduct undergoes a 1,4-dehydration to eliminate the 3-OH group. Hydrolysis of the product from the enzyme restores the PLP cofactor and results in the release of an unstable enamine intermediate. This intermediate tautomerizes to form an imine form, which hydrolyses spontaneously, releasing ammonia and forming the final product.

## Orthologs
* GDP-4-dehydro-6-deoxy-alpha-D-mannose 3-dehydratase (colD, K21131)

## History
* EC 4.2.1.168 created 2016

## References
* Alam J et al. Biosynthesis of colitose: expression, purification, and mechanistic characterization of GDP-4-keto-6-deoxy-D-mannose-3-dehydrase (ColD) and GDP-L-colitose synthase (ColC). Biochemistry 43:16450-60 (2004) PMID:15610039
* Cook PD and Holden HM. A structural study of GDP-4-keto-6-deoxy-D-mannose-3-dehydratase: caught in the act of geminal diamine formation. Biochemistry 46:14215-24 (2007) PMID:17997582
